Reaction: myristic [side 1] = tetradecanoate [side 2]
Not balanced or not checked. Transport between compartments.
Compounds:
- myristic (MNXM12313; seedM:cpd16233)
- tetradecanoate (MNXM314; chebi:30807), C14H27O2, charge -1, SMILES CCCCCCCCCCCCCC(=O)[O-]

The same reaction in each source database:
- ModelSEED: Myristic acid [inside] = myristic [outside]

Names: rll_526

Source identifiers: ModelSEED rxn11323
MetaNetX MNXR136616
